Compound: O-(1->4)-alpha-L-Dihydrostreptosyl-streptidine 6-phosphate
KEGG compound C04767
Also called: alpha-L-Dihydrostreptosyl-(1->4)-streptidine 6-phosphate

## Properties
* Formula: C14H29N6O11P
* Exact mass: 488.1632
* Mol weight: 488.39

## Reactions
* dTDP-L-dihydrostreptose + Streptidine 6-phosphate <=> dTDP + O-(1->4)-alpha-L-Dihydrostreptosyl-streptidine 6-phosphate (R04222, EC 2.4.2.27)
* O-(1->4)-alpha-L-Dihydrostreptosyl-streptidine 6-phosphate + NDP-N-methyl-L-glucosamine <=> Dihydrostreptomycin 6-phosphate + NDP (R06365)

## Pathways
* Streptomycin biosynthesis (map00521)
* Metabolic pathways (map01100)
* Biosynthesis of secondary metabolites (map01110)

## Cross-references
* PubChem: 7334
* ChEBI: 17265
* J-GLOBAL: J2.753.589E
